Pathway figure: Effect of palmitoylation on GSDMD
Paper: Protein palmitoylation: an emerging regulator of inflammatory signaling and diseases. Rong Chen, et al. Front Immunol. 2025;16(NA). PMC12433868, F4
Possible Homo sapiens genes, matched automatically to the figure's text: ZDHHC5, ZDHHC7, ZDHHC9, FASN, GSDMD

Caption: Effect of palmitoylation on GSDMD. GSDMD is palmitoylated at Cys191/192 (human/mouse). Upon LPS stimulation, the NF-κB pathway and ZDHHC auto-palmitoylation levels are upregulated, leading to increased expression levels of ZDHHC5/7/9 and enhanced GSDMD palmitoylation. There is a feed-forward loop between reactive oxygen species (ROS) and GSDMD palmitoylation. Palmitoylated GSDMD damages mitochondria, leading to ROS production, which enhances GSDMD palmitoylation by reducing proteasomal degradation caused by ZDHHC enzymes. GSDMD palmitoylation directs its cleavage by caspases, GSDMD-NT palmitoylation promotes its translocation to the plasma membrane, APT2 depalmitoylates GSDMD-NT at the plasma membrane and promotes GSDMD oligomerization, and ROS-mediated oxidation of C192 residues together with palmitoylation mediates GSDMD-NT oligomerization. GSDMD palmitoylation also induces a conformational change in GSDMD, releasing GSDMD-CT autoinhibition and activating full-length GSDMD, which causes less efficient pyroptosis than GSDMD-NT. ZDHHC, zinc finger DHHC domain-containing protein; APT2, acyl protein thioesterase 2; GSDMD, gasdermin D, GSDMD-NT, N-terminal domain; GSDMD-FL, full-length GSDMD; LPS, lipopolysaccharide; TLR, toll-like receptor; ROS, reactive oxygen species; FASN, fatty acid synthase
